# S-adenosyl-L-methionine:menaquinone C8-methyltransferase
KEGG reaction R12238

## Equation
2 S-Adenosyl-L-methionine + Menaquinone + Reduced flavodoxin <=> S-Adenosyl-L-homocysteine + L-Methionine + 5'-Deoxyadenosine + 8-Methylmenaquinone + Oxidized flavodoxin

## Compounds
* S-Adenosyl-L-methionine (C00019, C15H22N6O5S)
* S-Adenosyl-L-homocysteine (C00021, C14H20N6O5S)
* L-Methionine (C00073, C5H11NO2S)
* Menaquinone (C00828, C16H16O2(C5H8)n)
* Reduced flavodoxin (C02745)
* Oxidized flavodoxin (C02869)
* 5'-Deoxyadenosine (C05198, C10H13N5O3)
* 8-Methylmenaquinone (C22027, C17H18O2(C5H8)n)

## Substrate-product pairs
* Menaquinone / 8-Methylmenaquinone (RC00332)

## Enzymes
* menaquinone C8-methyltransferase (EC 2.1.1.350)

## Orthologs
* menaquinone C8-methyltransferase (mqnK, menK, K23078)

## Cross-references
* RHEA: 13344
